Reactions of EC class 1.1.1 outside named pathways (BKMS-react) (part 3 of 4)

261. L-iditol + NAD+ = keto-L-sorbose + NADH + H+
   enzyme: L-iditol 2-dehydrogenase (EC 1.1.1.14)
   note: natural substrates
   ids: MetaCyc L-IDITOL-2-DEHYDROGENASE-RXN
262. L-xylopyranose + NADP+ = H+ + NADPH + L-xylono-1,4-lactone
   enzyme: L-xylose 1-dehydrogenase (EC 1.1.1.113)
   note: natural substrates
   ids: MetaCyc L-XYLOSE-1-DEHYDROGENASE-RXN
263. long-chain fatty alcohol + H2O + NAD+ = long-chain fatty acid + NADH + H+
   enzyme: long-chain-alcohol dehydrogenase (EC 1.1.1.192)
   note: natural substrates
   ids: MetaCyc LONG-CHAIN-ALCOHOL-DEHYDROGENASE-RXN
264. D-mannitol + NADP+ = keto-D-fructose + NADPH + H+
   enzyme: mannitol 2-dehydrogenase (NADP+) (EC 1.1.1.138)
   note: natural substrates
   ids: MetaCyc MANNITOL-2-DEHYDROGENASE-NADP+-RXN
265. (R)-mevalonate + NADP+ = (R)-mevaldate + NADPH + H+
   enzyme: mevaldate reductase (NADPH) (EC 1.1.1.33)
   note: natural substrates
   ids: MetaCyc MEVALDATE-REDUCTASE-NADPH-RXN
266. (R)-mevalonate + NAD+ = (R)-mevaldate + NADH + H+
   enzyme: mevaldate reductase (EC 1.1.1.32)
   note: natural substrates
   ids: MetaCyc MEVALDATE-REDUCTASE-RXN
267. aldehydo-D-ribose + H2O + NADP+ = NADPH + D-ribonate + H+
   enzyme: ribose 1-dehydrogenase (NADP+) (EC 1.1.1.115)
   note: natural substrates
   ids: MetaCyc RIBOSE-1-DEHYDROGENASE-NADP+-RXN
268. D-altritol + NAD+ = keto-D-psicose + NADH + H+
   enzyme: D-iditol 2-dehydrogenase (EC 1.1.1.15)
   note: natural substrates
   ids: MetaCyc RXN-11827
269. polyhydroxylated tetraketide alpha-pyrone + NADP+ = hydroxylated tetraketide alpha-pyrone + NADPH + H+
   enzyme:  (EC 1.1.1)
   note: natural substrates, generic, polymer
   ids: MetaCyc RXN-12182
270. (Z)-but-2-enal + NADPH + H+ = (Z)-but-2-enol + NADP+
   enzyme:  (EC 1.1.1)
   note: natural substrates
   ids: MetaCyc RXN-12301
271. L-threo-sphinganine + NADP+ = 3-dehydrosphinganine + NADPH + H+
   enzyme: 3-dehydrosphinganine reductase (EC 1.1.1.102)
   note: natural substrates
   ids: MetaCyc RXN-12645
272. glycyrrhetinate + NADP+ = 3-oxoglycyrrhetinate + NADPH + H+
   enzyme: 3beta-hydroxycholanate 3-dehydrogenase (NADP+) (EC 1.1.1.393)
   note: natural substrates
   ids: MetaCyc RXN-12687
273. (-)-endo-fenchol + NADP+ = D-fenchone + NADPH + H+
   enzyme: (-)-endo-fenchol dehydrogenase (EC 1.1.1.322)
   note: natural substrates
   ids: MetaCyc RXN-12955
274. (3R,7Z,10Z,13Z,16Z,19Z)-3-hydroxydocosa-7,10,13,16,19-pentaenoyl-[acp] + NADP+ = (7Z,10Z,13Z,16Z,19Z)-3-oxodocosa-7,10,13,16,19-pentaenoyl-[acp] + NADPH + H+
   enzyme: 3-oxoacyl-[acyl-carrier-protein] reductase (EC 1.1.1.100)
   note: natural substrates
   ids: MetaCyc RXN-13008
275. (-)-thujan-3-ol + NAD+ = (-)-thujan-3-one + NADH + H+
   enzyme:  (EC 1.1.1)
   note: NADP+ can also act, but more slowly.; natural substrates
   ids: MetaCyc RXN-13053
276. 2,3,4-saturated (3R)-3-hydroxyacyl-CoA + NADP+ = 2,3,4-saturated 3-oxoacyl-CoA + NADPH + H+
   enzyme: acetoacetyl-CoA reductase (EC 1.1.1.36)
   note: natural substrates, generic
   ids: MetaCyc RXN-13279
277. (4S)-4-hydroxy-L-isoleucine + NAD+ = (2S,3R)-2-amino-3-methyl-4-ketopentanoate + NADH + H+
   enzyme:  (EC 1.1.1)
   note: natural substrates
   ids: MetaCyc RXN-13637
278. (2R,3S)-3-methylmalate + NAD+ = 2-methyl-3-oxosuccinate + NADH + H+
   enzyme:  (EC 1.1.1)
   note: natural substrates
   ids: MetaCyc RXN-14121
279. L-threonine + NAD+ = aminoacetone + CO2 + NADH
   enzyme: L-threonine 3-dehydrogenase (EC 1.1.1.103)
   note: natural substrates
   ids: MetaCyc RXN-14249
280. (2S,5S)-hexanediol + NADP+ = 2,5-hexanedione + NADPH + H+
   enzyme: methylglyoxal reductase (NADPH) (EC 1.1.1.283)
   note: natural substrates
   ids: MetaCyc RXN-14686
281. (S)-3-chloro-1-phenyl-1-propanol + NADP+ = 3-chloro-1-phenyl-1-propanone + NADPH + H+
   enzyme:  (EC 1.1.1)
   note: natural substrates
   ids: MetaCyc RXN-14687
282. UDP-N-acetyl-alpha-D-galactosamine + NADP+ + H2O = UDP-N-acetyl-alpha-D-galactosaminouronate + NADPH + H+
   enzyme: UDP-N-acetylglucosamine 6-dehydrogenase (EC 1.1.1.136)
   note: natural substrates
   ids: MetaCyc RXN-14756
283. UDP-N-acetyl-beta-L-pneumosamine + NAD+ = UDP-2-acetamido-2,6-dideoxy-beta-L-arabino-hex-4-ulose + NADH + H+
   enzyme: UDP-2-acetamido-2,6-beta-L-arabino-hexul-4-ose reductase (EC 1.1.1.367)
   note: natural substrates
   ids: MetaCyc RXN-14994_WOP
284. relomycin + NADP+ = tylosin + NADPH + H+
   enzyme:  (EC 1.1.1)
   note: natural substrates
   ids: MetaCyc RXN-15072
285. 11-deoxycorticosterone + NADH + H+ = 4-pregnen-20,21-diol-3-one + NAD+
   enzyme:  (EC 1.1.1)
   note: natural substrates
   ids: MetaCyc RXN-15607
286. L-rhamnofuranose + NADP+ = L-rhamnono-1,4-lactone + NADPH + H+
   enzyme: L-rhamnose 1-dehydrogenase (NADP+) (EC 1.1.1.377)
   note: natural substrates
   ids: MetaCyc RXN-15753
287. GDP-6-deoxy-4-keto-L-xylo-heptose + NADPH + H+ = GDP-6-deoxy-L-gluco-heptose + NADP+
   enzyme:  (EC 1.1.1)
   note: natural substrates
   ids: MetaCyc RXN-16169
288. 1,5-anhydro-D-glucitol + NAD+ = 1,5-anhydro-D-fructose + NADH + H+
   enzyme:  (EC 1.1.1.M2)
   note: natural substrates
   ids: MetaCyc RXN-16613
289. (R)-lactate + NAD+ + reduced ferredoxin [iron-sulfur] cluster = pyruvate + NADH + oxidized ferredoxin [iron-sulfur] cluster
   enzyme:  (EC 1.1.1.ez)
   note: natural substrates, generic, protein
   ids: MetaCyc RXN-16836
290. C31-phthiotriol + NADP+ = C31-phthiodiolone A + NADPH + H+
   enzyme:  (EC 1.1.1.M11)
   note: natural substrates
   ids: MetaCyc RXN-17223
291. C31-phthiodiolone A + NADP+ = C31-phthiodiolenone A + NADPH + H+
   enzyme:  (EC 1.1.1.M10)
   note: natural substrates
   ids: MetaCyc RXN-17230
292. phenolphthiotriol + NADP+ = phenolphthiodiolone + NADPH + H+
   enzyme:  (EC 1.1.1.M11)
   note: natural substrates
   ids: MetaCyc RXN-17240
293. phenolphthiodiolone + NADP+ = phenolphthiodiolenone + NADPH + H+
   enzyme:  (EC 1.1.1.M10)
   note: natural substrates
   ids: MetaCyc RXN-17242
294. phthiotriol + NADP+ = phthiodiolone + NADPH + H+
   enzyme:  (EC 1.1.1.M11)
   note: natural substrates
   ids: MetaCyc RXN-17244
295. phthiodiolone + NADP+ = phthiodiolenone + NADPH + H+
   enzyme:  (EC 1.1.1.M10)
   note: natural substrates
   ids: MetaCyc RXN-17245
296. lithocholoyl-CoA + NAD+ = 3-oxocholan-24-oyl-CoA + NADH + H+
   enzyme: 3alpha-hydroxy bile acid-CoA-ester 3-dehydrogenase (EC 1.1.1.395)
   note: natural substrates
   ids: MetaCyc RXN-17404
297. isocholate + NADP+ = 3-dehydrocholate + NADPH + H+
   enzyme: 3beta-hydroxycholanate 3-dehydrogenase (NADP+) (EC 1.1.1.393)
   note: natural substrates
   ids: MetaCyc RXN-17414
298. 2-hydroxyethyl-CoM + NAD+ + H2O = 2-carboxyethyl-CoM + NADH + H+
   enzyme:  (EC 1.1.1.M24)
   note: natural substrates
   ids: MetaCyc RXN-17601
299. 2-methyl-butan-2,3-diol + NAD+ = methylacetoin + NADH + H+
   enzyme:  (EC 1.1.1)
   note: natural substrates
   ids: MetaCyc RXN-17669
300. 3-methyl-butane-1,3-diol + NAD+ = 3-hydroxy-3-methyl-butanal + NADH + H+
   enzyme:  (EC 1.1.1)
   note: natural substrates
   ids: MetaCyc RXN-17670
301. 2-methyl-butane-1,2-diol + NAD+ = 2-hydroxy-2-methyl-butanal + NADH + H+
   enzyme:  (EC 1.1.1)
   note: natural substrates
   ids: MetaCyc RXN-17672
302. flavan-4-ol + NADP+ = flavanone + NADPH + H+
   enzyme: flavanone 4-reductase (EC 1.1.1.234)
   note: natural substrates
   ids: MetaCyc RXN-17676
303. (S)-3-hydroxy-(11Z)-octadecenoyl-CoA + NAD+ = 3-oxo-(11Z)-octadecenoyl-CoA + NADH + H+
   enzyme: 3-hydroxyacyl-CoA dehydrogenase (EC 1.1.1.35)
   note: natural substrates
   ids: MetaCyc RXN-17786
304. (S)-3-hydroxy-(9Z)-hexadecenoyl-CoA + NAD+ = 3-oxo-(9Z)-hexadecenoyl-CoA + NADH + H+
   enzyme: 3-hydroxyacyl-CoA dehydrogenase (EC 1.1.1.35)
   note: natural substrates
   ids: MetaCyc RXN-17790
305. (S)-3-hydroxy-(7Z)-tetradecenoyl-CoA + NAD+ = 3-oxo-(7Z)-tetradecenoyl-CoA + NADH + H+
   enzyme: 3-hydroxyacyl-CoA dehydrogenase (EC 1.1.1.35)
   note: natural substrates
   ids: MetaCyc RXN-17794
306. (S)-3-hydroxy-(5Z)-dodecenoyl-CoA + NAD+ = 3-oxo-(5Z)-dodecenoyl-CoA + NADH + H+
   enzyme: 3-hydroxyacyl-CoA dehydrogenase (EC 1.1.1.35)
   note: natural substrates
   ids: MetaCyc RXN-17798
307. (3R)-hydroxymeromycolyl-[acp] + NADP+ = 3-oxomeromycolyl-[acp] + NADPH + H+
   enzyme:  (EC 1.1.1.M9)
   note: natural substrates
   ids: MetaCyc RXN-18471
308. (2R,3S)-2-dodecyl-3-hydroxyhexadecanoate + NADP+ = (2R)-2-dodecyl-3-oxohexadecanoate + NADPH + H+
   enzyme: 2-alkyl-3-oxoalkanoate reductase (EC 1.1.1.412)
   note: natural substrates
   ids: MetaCyc RXN-18552
309. (2R,3S)-2-decyl-3-hydroxytetradecanoate + NADP+ = (2R)-2-decyl-3-oxotetradecanoate + NADPH + H+
   enzyme: 2-alkyl-3-oxoalkanoate reductase (EC 1.1.1.412)
   note: natural substrates
   ids: MetaCyc RXN-18565
310. (2R,3S)-2-octyl-3-hydroxydodecanoate + NADP+ = (2R)-2-octyl-3-oxododecanoate + NADPH + H+
   enzyme: 2-alkyl-3-oxoalkanoate reductase (EC 1.1.1.412)
   note: natural substrates
   ids: MetaCyc RXN-18569
311. (2R,3S)-2-hexyl-3-hydroxydecanoate + NADP+ = (2R)-2-hexyl-3-oxodecanoate + NADPH + H+
   enzyme: 2-alkyl-3-oxoalkanoate reductase (EC 1.1.1.412)
   note: natural substrates
   ids: MetaCyc RXN-18570
312. SCB1 + NADP+ = 2-isocapryloyl-3R-hydroxymethyl-gamma-butyrolactone + NADPH + H+
   enzyme:  (EC 1.1.1.eb)
   note: natural substrates
   ids: MetaCyc RXN-18647
313. SCB2 + NADP+ = 6-dehydro-SCB2 + NADPH + H+
   enzyme:  (EC 1.1.1.eb)
   note: natural substrates
   ids: MetaCyc RXN-18657
314. SCB3 + NADP+ = 6-dehydro-SCB3 + NADPH + H+
   enzyme:  (EC 1.1.1.eb)
   note: natural substrates
   ids: MetaCyc RXN-18658
315. (4R,6R)-actinol + NAD+ = levodione + NADH + H+
   enzyme:  (EC 1.1.1.M48)
   note: natural substrates
   ids: MetaCyc RXN-19806
316. 3beta-hydroxy-4alpha-methyl-5alpha-cholest-7-ene-4beta-carboxylate + NADP+ = 4alpha-methyl-5alpha-cholest-7-en-3-one + CO2 + NADPH
   enzyme: 3beta-hydroxysteroid-4beta-carboxylate 3-dehydrogenase (decarboxylating) (EC 1.1.1.417)
   note: natural substrates
   ids: MetaCyc RXN-20100
317. 3beta-hydroxy-4alpha-carboxy-4beta-methylsteroid + NADP+ = 4alpha-methyl-3-oxosteroid + NADPH + CO2
   enzyme: 3beta-hydroxysteroid-4alpha-carboxylate 3-dehydrogenase (decarboxylating) (EC 1.1.1.170)
   note: natural substrates, generic
   ids: MetaCyc RXN-20102
318. 3beta-hydroxy-4alpha-carboxy-4beta-methylsteroid + NAD+ = 4alpha-methyl-3-oxosteroid + NADH + CO2
   enzyme: 3beta-hydroxysteroid-4alpha-carboxylate 3-dehydrogenase (decarboxylating) (EC 1.1.1.170)
   note: natural substrates, generic
   ids: MetaCyc RXN-20102_WOP
319. 5-amino-5-deoxyshikimate + NAD+ = 5-amino-5-deoxy-3-dehydroshikimate + NADH + H+
   enzyme:  (EC 1.1.1)
   note: natural substrates
   ids: MetaCyc RXN-20253
320. (11R)-dihydroartemisinic alcohol + NADP+ = (11R)-dihydroartemisinic aldehyde + NADPH + H+
   enzyme:  (EC 1.1.1)
   note: This reaction was catalyzed by a broad substrate range reductase/dehydrogenase encoded by the RED1 gene of |FRAME: TAX-35608|. It acts to reduce the yield of |FRAME: CPD-7561| by diverting |FRAME: CPD-7558| from the pathway |CITS: [20486073]|.; natural substrates
   ids: MetaCyc RXN-20255
321. 4alpha-carboxy-4beta-methyl-5alpha-cholesta-8,24-dien-3beta-ol + NAD+ = 3-dehydro-4-methylzymosterol + NADH + CO2
   enzyme: plant 3beta-hydroxysteroid-4alpha-carboxylate 3-dehydrogenase (decarboxylating) (EC 1.1.1.418)
   note: natural substrates
   ids: MetaCyc RXN-20373
322. ursodeoxycholate methyl ester + NADP+ = 7-oxolithocholate methyl ester + NADPH + H+
   enzyme: 7beta-hydroxysteroid dehydrogenase (NADP+) (EC 1.1.1.201)
   note: natural substrates
   ids: MetaCyc RXN-20668
323. citronellol + NADP+ = geraniol + NADPH + H+
   enzyme:  (EC 1.1.1)
   note: natural substrates
   ids: MetaCyc RXN-20758
324. prostaglandin B1 + NAD+ = 15-dehydro-prostaglandin B1 + NADH + H+
   enzyme: 15-hydroxyprostaglandin dehydrogenase (NAD+) (EC 1.1.1.141)
   note: natural substrates
   ids: MetaCyc RXN-21137
325. 18-hydroxyoleoyl-CoA + NADP+ = 18-oxo-oleoyl-CoA + NADPH + H+
   enzyme:  (EC 1.1.1)
   note: natural substrates
   ids: MetaCyc RXN-2121
326. (3S)-3,4-dihydroxybutanoyl-CoA + NAD+ = 4-hydroxy-3-oxobutanoyl-CoA + NADH + H+
   enzyme: 3-hydroxyacyl-CoA dehydrogenase (EC 1.1.1.35)
   note: natural substrates
   ids: MetaCyc RXN-21224
327. 71-hydroxychlorophyll a2 + NADP+ = chlorophyll b2 + NADPH
   enzyme: chlorophyll(ide) b reductase (EC 1.1.1.294)
   note: natural substrates
   ids: MetaCyc RXN-21292
328. 71-hydroxychlorophyll a2 + NAD+ = chlorophyll b2 + NADH
   enzyme: chlorophyll(ide) b reductase (EC 1.1.1.294)
   note: natural substrates
   ids: MetaCyc RXN-21292_WOP
329. (+)-ephedrine + NAD+ = (R)-2-(methylamino)-1-phenylpropan-1-one + NADH + H+
   enzyme: pseudoephedrine dehydrogenase (EC 1.1.1.422)
   note: natural substrates
   ids: MetaCyc RXN-21310
330. (1R,2R)-(ndash)-pseudoephedrine + NAD+ = (R)-2-(methylamino)-1-phenylpropan-1-one + NADH + H+
   enzyme: (1R,2S)-ephedrine 1-dehydrogenase (EC 1.1.1.423)
   note: natural substrates
   ids: MetaCyc RXN-21311
331. (3S)-3-hydroxy-2-methylacyl-CoA + NAD+ = 2-methyl-3-oxoacyl-CoA + NADH + H+
   enzyme: 3-hydroxy-2-methylbutyryl-CoA dehydrogenase (EC 1.1.1.178)
   note: natural substrates, generic
   ids: MetaCyc RXN-21756
332. (R)-butane-1,3-diol + NAD+ = (R)-3-hydroxybutanal + NADH + H+
   enzyme: alcohol dehydrogenase (EC 1.1.1.1)
   note: natural substrates
   ids: MetaCyc RXN-21862
333. 11-oxotestosterone + NAD+ = 11-oxoandrostenedione + NADH + H+
   enzyme: 3alpha(17beta)-hydroxysteroid dehydrogenase (NAD+) (EC 1.1.1.239)
   note: natural substrates
   ids: MetaCyc RXN-22015
334. 11beta-hydroxydihydrotestosterone + NAD+ = 11beta-hydroxy-5alpha-androstanedione + NADH + H+
   enzyme: 3alpha(17beta)-hydroxysteroid dehydrogenase (NAD+) (EC 1.1.1.239)
   note: natural substrates
   ids: MetaCyc RXN-22022
335. 11-oxodihydrotestosterone + NAD+ = 11-oxo-5alpha-androstanedione + NADH + H+
   enzyme: 17beta-estradiol 17-dehydrogenase (EC 1.1.1.62)
   note: natural substrates
   ids: MetaCyc RXN-22023
336. lipoxin A4 + NAD+ = 15-oxolipoxin A4 + NADH + H+
   enzyme: 15-hydroxyprostaglandin dehydrogenase (NAD+) (EC 1.1.1.141)
   note: natural substrates
   ids: MetaCyc RXN-22263
337. resolvin E1 + NAD+ = 18-dehydro-resolvin E1 + NADH + H+
   enzyme: 15-hydroxyprostaglandin dehydrogenase (NAD+) (EC 1.1.1.141)
   note: natural substrates
   ids: MetaCyc RXN-22267
338. resolvin D1 + NAD+ = 8-dehydro-resolvin D1 + NADH + H+
   enzyme: 15-hydroxyprostaglandin dehydrogenase (NAD+) (EC 1.1.1.141)
   note: natural substrates
   ids: MetaCyc RXN-22268
339. resolvin D1 + NAD+ = 17-dehydro-resolvin D1 + NADH + H+
   enzyme: 15-hydroxyprostaglandin dehydrogenase (NAD+) (EC 1.1.1.141)
   note: natural substrates
   ids: MetaCyc RXN-22269
340. resolvin D2 + NAD+ = 7-dehydro-resolvin D2 + NADH + H+
   enzyme: 15-hydroxyprostaglandin dehydrogenase (NAD+) (EC 1.1.1.141)
   note: natural substrates
   ids: MetaCyc RXN-22270
341. resolvin D2 + NAD+ = 16-dehydro-resolvin D2 + NADH + H+
   enzyme: 15-hydroxyprostaglandin dehydrogenase (NAD+) (EC 1.1.1.141)
   note: natural substrates
   ids: MetaCyc RXN-22271
342. (S)-propane-1,2-diol + NADP+ = hydroxyacetone + NADPH + H+
   enzyme: aldose reductase (EC 1.1.1.21)
   note: natural substrates
   ids: MetaCyc RXN-22516
343. 5(S),15(S)-diHETE + NADP+ = 5-oxo-15(S)-HETE + NADPH + H+
   enzyme:  (EC 1.1.1.M76)
   note: natural substrates
   ids: MetaCyc RXN-22996
344. (2R)-2,4-dihydroxybutanoate + oxidized electron carrier = (2R)-2-hydroxy-4-oxobutanoate + reduced two electron carrier
   enzyme:  (EC 1.1.1)
   note: natural substrates, generic
   ids: MetaCyc RXN-23225
345. NAD+ + D-sorbitol = keto-L-sorbose + NADH + H+
   enzyme: mannitol 2-dehydrogenase (EC 1.1.1.67)
   note: natural substrates
   ids: MetaCyc RXN-23382
346. dihydrocarveol + NAD+ = dihydrocarvone + NADH + H+
   enzyme: dihydrocarveol dehydrogenase (EC 1.1.1.296)
   note: natural substrates
   ids: MetaCyc RXN-9389
347. 4-ethylguaiacol + NAD+ = H+ + 4-vinylguaiacol + NADH
   enzyme:  (EC 1.1.1)
   note: natural substrates
   ids: MetaCyc RXN-9836
348. 1-ethyl-4-hydroxybenzene + NAD+ = 4-vinylphenol + NADH + H+
   enzyme:  (EC 1.1.1)
   note: natural substrates
   ids: MetaCyc RXN-9837
349. 5,6-dihydrouridine in tRNA + NADP+ = uridine in tRNA + NADPH + H+
   enzyme:  (EC 1.1.1)
   note: natural substrates, nucleotide
   ids: MetaCyc RXN0-1281
350. sn-glycerol 3-phosphate + NADP+ = H+ + L-glyceraldehyde 3-phosphate + NADPH
   enzyme:  (EC 1.1.1)
   note: natural substrates
   ids: MetaCyc RXN0-5410
351. 1,3,4-butanetriol + NADP+ = (3R)-3,4-dihydroxybutanal + NADPH + H+
   enzyme: alcohol dehydrogenase (NADP+) (EC 1.1.1.2)
   note: natural substrates
   ids: MetaCyc RXN0-7154
352. (3R)-3-hydroxydocosanoyl-[acp] + NADP+ = 3-oxodocosanoyl-[acp] + NADPH + H+
   enzyme: 3-oxoacyl-[acyl-carrier-protein] reductase (EC 1.1.1.100)
   note: natural substrates
   ids: MetaCyc RXN1G-157
353. 1-(long-chain acyl)-sn-glycerol 3-phosphate + NADP+ = 1-long-chain acyl-glycerone 3-phosphate + NADPH + H+
   enzyme: acylglycerone-phosphate reductase (EC 1.1.1.101)
   note: natural substrates, generic
   ids: MetaCyc RXN3O-1070
354. keto-L-sorbose + NADP+ = 5-dehydro-D-fructose + NADPH + H+
   enzyme: sorbose 5-dehydrogenase (NADP+) (EC 1.1.1.123)
   note: natural substrates
   ids: MetaCyc SORBOSE-5-DEHYDROGENASE-NADP+-RXN
355. (6S,9R)-vomifoliol + NAD+ = (6R)-dehydrovomifoliol + NADH + H+
   enzyme: vomifoliol dehydrogenase (EC 1.1.1.221)
   note: natural substrates
   ids: MetaCyc VOMIFOLIOL-4-DEHYDROGENASE-RXN
356. L-erythritol 4-phosphate + FAD = L-3-tetrulose 4-phosphate + FADH2
   enzyme: L-erythritol 4-phosphate dehydrogenase (EC 1.1.1.B58)
   note: natural substrates
   ids: BRENDA BS436501
357. 5beta-pregnane-17alpha,20beta,21-triol-3,11-dione + NADH = 5beta-pregnane-3alpha,17alpha,20beta,21-tetraol-11-one + NAD+
   enzyme: 3alpha-hydroxysteroid 3-dehydrogenase (Re-specific) (EC 1.1.1.213)
   note: natural substrates
   ids: BRENDA BS230628_WOP
358. D-iditol + NAD+ = D-idose + NADH
   enzyme: mannitol dehydrogenase (EC 1.1.1.255)
   note: natural substrates
   ids: BRENDA BS187972
359. L-1-aminopropan-2-ol + NAD+ = aminoacetone + NADH
   enzyme: (R)-aminopropanol dehydrogenase (EC 1.1.1.75)
   note: natural substrates
   ids: BRENDA BS188626
360. 3beta,7beta-dihydroxy-5beta-cholan-24-oic acid + NAD+ = 7beta-hydroxy-3-oxo-5beta-cholan-24-oic acid + NADH + H+
   enzyme: 3beta-hydroxycholanate 3-dehydrogenase (NAD+) (EC 1.1.1.391)
   note: natural substrates
   ids: BRENDA BS434550
361. 1beta,21-dihydroxypregn-4-en-3,20-dione + NAD+ = 21-hydroxy-pregn-4-en-3,11,20-trione + NADH
   enzyme: 11beta-hydroxysteroid dehydrogenase (NAD+) (EC 1.1.1.B40)
   note: natural substrates
   ids: BRENDA BS424455
362. 3,12-dioxo-5-beta-cholan-24-oic acid + NADH + H+ = 3beta-hydroxy-12-oxo-5beta-cholan-24-oic acid + NAD+
   enzyme: 3beta-hydroxycholanate 3-dehydrogenase (NAD+) (EC 1.1.1.391)
   note: natural substrates
   ids: BRENDA BS434531
363. 4-[(2E,6E)-farnesyl]-3,4-dihydroxy-2-methyl-3,4-dihydroquinoline 1-oxide + NAD+ = 4-[(2E,6E)-farnesyl]-4-hydroxy-2-methyl-3-oxo-3,4-dihydroquinoline 1-oxide + NADH + H+
   enzyme: aurachin B dehydrogenase (EC 1.1.1.394)
   note: natural substrates
   ids: BRENDA BR51561
364. 1-(2-chlorophenyl)ethanol + NAD+ = 1-(2-chlorophenyl)ethanone + NADH + H+
   enzyme: alcohol dehydrogenase [NAD(P)+] (EC 1.1.1.71)
   note: natural substrates
   ids: BRENDA BS438047_WOP
365. D-arabinitol + NAD+ = D-lyxose + NADH + H+
   enzyme: mannitol dehydrogenase (EC 1.1.1.255)
   note: natural substrates
   ids: BRENDA BS187975
366. 31R-3-(1-hydroxyethyl)-chlorophyllide a + NAD+ = 3-acetylchlorophyllide a + NADH + H+
   enzyme: bacteriochlorophyllide a dehydrogenase (EC 1.1.1.396)
   note: natural substrates
   ids: BRENDA BS460101
367. 3-(hydroxy)ethyl-13-hydroxy-pheophorbide a + NAD+ = 3-acetyl-13-hydroxy-pheophorbide a + NADH + H+
   enzyme: bacteriochlorophyllide a dehydrogenase (EC 1.1.1.396)
   note: natural substrates
   ids: BRENDA BS436254
368. 1-docosanol + NAD+ + H2O = behenic acid + NADH + H+
   enzyme: long-chain-alcohol dehydrogenase (EC 1.1.1.192)
   note: natural substrates
   ids: BRENDA BS458410
369. 3-hydroxyethyl chlorophyllide a + NAD+ = bacteriopheophorbide a + NADH + H+
   enzyme: bacteriochlorophyllide a dehydrogenase (EC 1.1.1.396)
   note: natural substrates, generic
   ids: BRENDA BS436261
370. 1-(2-bromophenyl)ethanol + NAD+ = 1-(2-bromophenyl)ethanone + NADH + H+
   enzyme: alcohol dehydrogenase [NAD(P)+] (EC 1.1.1.71)
   note: natural substrates
   ids: BRENDA BS438046_WOP
371. 2-bromoacetophenone + NADH + H+ = 1-(2-bromophenyl)ethanone + NAD+
   enzyme: alcohol dehydrogenase [NAD(P)+] (EC 1.1.1.71)
   note: natural substrates
   ids: BRENDA BS438079_WOP
372. 2-chloro-1-phenylethanol + NAD+ = 2-chloro-1-phenylethan-1-one + NADH + H+
   enzyme: alcohol dehydrogenase [NAD(P)+] (EC 1.1.1.71); octanol dehydrogenase (EC 1.1.1.73)
   note: natural substrates
   ids: BRENDA BS438081_WOP
373. an 11beta-hydroxysteroid + NAD+ = an 11-oxosteroid + NADH + H+
   enzyme: 11beta-hydroxysteroid dehydrogenase (NAD+) (EC 1.1.1.B40)
   note: natural substrates, generic
   ids: BRENDA BR50736
374. L-galactose + NAD+ = L-galactono-1,5-lactone + NADH
   enzyme: D-threo-aldose 1-dehydrogenase (EC 1.1.1.122)
   note: natural substrates
   ids: BRENDA BS289835
375. L-galactose + NAD+ = L-ascorbate + NADH
   enzyme: D-arabinose 1-dehydrogenase (NAD+) (EC 1.1.1.116)
   note: natural substrates
   ids: BRENDA BS383222
376. D-apionate + NAD+ = 3-oxo-D-isoapionate + NADH + H+
   enzyme: D-apionate oxidoisomerase (EC 1.1.1.421)
   note: natural substrates
   ids: BRENDA BR52963
377. D-2,3-diketo-4-deoxy-epi-inositol + NADH = ketodeoxyinositol + NAD+
   enzyme: inositol 2-dehydrogenase (EC 1.1.1.18)
   note: natural substrates
   ids: BRENDA BS257127
378. 4-desmethyllanosterol + NAD+ = 4-desmethyllanosterone + NADH + CO2 + H+
   enzyme: 3beta-hydroxysteroid-4beta-carboxylate 3-dehydrogenase (decarboxylating) (EC 1.1.1.417)
   note: natural substrates
   ids: BRENDA BS446061_WOP
379. (S,R)-(+)-ephedrine + NAD+ = (R)-2-methylimino-1-phenylpropan-1-ol + NADH + H+
   enzyme: pseudoephedrine dehydrogenase (EC 1.1.1.422)
   note: natural substrates
   ids: BRENDA BS461428
380. S-nitrosoglutathione + NADH + H+ = GSSG + ammonia + NAD+
   enzyme: S-(hydroxymethyl)glutathione dehydrogenase (EC 1.1.1.284)
   note: natural substrates
   ids: BRENDA BS460240_WOP
381. 5alpha-dihydroprogesterone + 2 NADH + 2 H+ = pregnan-3alpha,20beta-diol + 2 NAD+
   enzyme: 3alpha-hydroxysteroid 3-dehydrogenase (Si-specific) (EC 1.1.1.50)
   note: natural substrates
   ids: BRENDA BS370820_WOP
382. 7beta,27-dihydroxycholesterol + NADH + H+ = 7-keto,27-hydroxycholesterol + NAD+
   enzyme: 11beta-hydroxysteroid dehydrogenase (EC 1.1.1.146)
   note: natural substrates
   ids: BRENDA BS458472
383. (+/-)-isoborneol + NAD+ = (-)-camphor + NADH + H+
   enzyme: (+)-borneol dehydrogenase (EC 1.1.1.198)
   note: natural substrates
   ids: BRENDA BS458383
384. prostaglandin H2 + NADH + H+ = prostaglandin F2alpha + NAD+
   enzyme: prostaglandin-E2 9-reductase (EC 1.1.1.189)
   note: natural substrates
   ids: BRENDA BS371128_WOP
385. 4-hydroxybenzyl alcohol + NAD+ = 4-hydroxybenzaldehyde + NADH
   enzyme: aryl-alcohol dehydrogenase (EC 1.1.1.90)
   note: natural substrates
   ids: BRENDA BS257280
386. 2,5-diamino-6-(1-D-ribosylamino)-4(3H)-pyrimidinone 5'-phosphate + NADH + H+ = 2,5-diamino-6-(1-D-ribitylamino)-4(3H)-pyrimidinone 5'-phosphate + NAD+
   enzyme: 2,5-diamino-6-(ribosylamino)-4(3H)-pyrimidinone 5'-phosphate reductase (EC 1.1.1.302)
   note: natural substrates
   ids: BRENDA BS402323
387. 2-dehydro-3-deoxy-D-gluconate + NADH + H+ = 4-deoxy-L-erythro-5-hexoseulose + NAD+
   enzyme: alcohol dehydrogenase (EC 1.1.1.1)
   note: natural substrates
   ids: BRENDA BS442161
388. D-talose + NADH = D-altritol + NAD+
   enzyme: mannitol dehydrogenase (EC 1.1.1.255)
   note: natural substrates
   ids: BRENDA BS187973
389. 11beta,21-dihydroxypregn-4-en-3,20-dione + NAD+ = 21-hydroxy-pregn-4-en-3,11,20-trione + NADH + H+
   enzyme: 11beta-hydroxysteroid dehydrogenase (EC 1.1.1.146); 11beta-hydroxysteroid dehydrogenase (NAD+) (EC 1.1.1.B40)
   note: natural substrates
   ids: BRENDA BS187249
390. glycerol + NADH = propane-1,3-diol + NAD+
   enzyme: 1,3-propanediol dehydrogenase (EC 1.1.1.202)
   note: natural substrates
   ids: BRENDA BS383175
391. 17,21-dihydroxy-pregn-4-ene-3,11,20-trione + NADH = 11beta,17,21-trihydroxy-pregn-4-ene-3,20-dione + NAD+
   enzyme: 11beta-hydroxysteroid dehydrogenase (NAD+) (EC 1.1.1.B40)
   note: natural substrates
   ids: BRENDA BS187246
392. crotyl alcohol + NAD+ = crotonaldehyde + NADH
   enzyme: alcohol dehydrogenase (EC 1.1.1.1)
   note: natural substrates
   ids: BRENDA BS370909
393. bacteriopheophorbide a + NAD+ = 3-hydroxyethyl-bacteriopheophorbide a + NADH + H+
   enzyme: bacteriochlorophyllide a dehydrogenase (EC 1.1.1.396)
   note: natural substrates, generic
   ids: BRENDA BS436413
394. D-threitol + NAD+ = D-threose + NADH
   enzyme: mannitol dehydrogenase (EC 1.1.1.255)
   note: natural substrates
   ids: BRENDA BS187978
395. 20alpha-hydroxyprogesterone + NADH + H+ = progesterone + NAD+
   enzyme: 20alpha-hydroxysteroid dehydrogenase (EC 1.1.1.149); 3alpha-hydroxysteroid 3-dehydrogenase (EC 1.1.1.357)
   note: natural substrates
   ids: BRENDA BS424504_WOP
396. N-acetyl-D-glucosamine + NAD+ = N-acetyl-D-glucosaminate + NADH
   enzyme: N-acetylhexosamine 1-dehydrogenase (EC 1.1.1.240)
   note: natural substrates
   ids: BRENDA BS187890
397. sinapaldehyde + NADH = sinapyl alcohol + NAD+
   enzyme: alcohol dehydrogenase (EC 1.1.1.1)
   note: natural substrates
   ids: BRENDA BS458689
398. 2-hydroxyacetophenone + NADH + H+ = (S)-1-phenyl-1,2-ethanediol + NAD+
   enzyme: alcohol dehydrogenase (EC 1.1.1.1); L-iditol 2-dehydrogenase (EC 1.1.1.14); carbonyl reductase (NADPH) (EC 1.1.1.184); (R,R)-butanediol dehydrogenase (EC 1.1.1.4)
   note: natural substrates
   ids: BRENDA BS395546
399. indolelactate + NAD+ = indolepyruvate + NADH
   enzyme: aromatic 2-oxoacid reductase (EC 1.1.1.110); diiodophenylpyruvate reductase (EC 1.1.1.96)
   note: natural substrates
   ids: BRENDA BS186996
400. D-glucuronate + NAD+ = D-glucaric acid 3,6-lactone + NADH + H+
   enzyme: uronate dehydrogenase (EC 1.1.1.203)
   note: natural substrates
   ids: BRENDA BS187687
401. (-)-cis-isopiperitenol + NAD+ = (-)-isopiperitenone + NADH + H+
   enzyme: isopiperitenol dehydrogenase (EC 1.1.1.223)
   note: natural substrates
   ids: BRENDA BS437998
402. Galactitol-1-phosphate + NAD+ = L-Tagatose 6-phosphate + NADH
   enzyme: galactitol-1-phosphate 5-dehydrogenase (EC 1.1.1.251)
   note: natural substrates
   ids: BRENDA BS4448
403. 7alpha,12alpha-dihydroxy-5beta-cholestan-3-one + NAD+ = 3alpha,7alpha,12alpha-trihydroxy-5beta-cholestane + NADH + H+
   enzyme: 3alpha-hydroxysteroid 3-dehydrogenase (EC 1.1.1.357)
   note: natural substrates
   ids: BRENDA BS424621_WOP
404. (R)-3-hydroxy-3-methyl-5-oxovaleric acid + NADH = (R)-3-hydroxy-3-methyl-5-hydroxyvaleric acid + NAD+
   enzyme: mevaldate reductase (EC 1.1.1.32); mevaldate reductase (NADPH) (EC 1.1.1.33)
   note: natural substrates
   ids: BRENDA BS188043
405. 17beta-hydroxy-5alpha-androstan-3-one + NADH + H+ = 3alpha,17beta-dihydroxy-5alpha-androstan + NAD+
   enzyme: 3alpha-hydroxysteroid 3-dehydrogenase (Re-specific) (EC 1.1.1.213)
   note: natural substrates
   ids: BRENDA BS370092_WOP
406. 3beta-hydroxy-4beta-methyl-5alpha-cholest-7-en-4alpha-oic acid + NAD+ = 4alpha-methyl-5alpha-cholest-7-en-3-one + CO2 + NADH
   enzyme: 3beta-hydroxysteroid-4alpha-carboxylate 3-dehydrogenase (decarboxylating) (EC 1.1.1.170)
   note: natural substrates
   ids: BRENDA BS187419
407. 2-oxoglutarate + NAD+ = D-2-hydroxyglutaric acid + NADH + H+
   enzyme: 4-phosphoerythronate dehydrogenase (EC 1.1.1.290)
   note: natural substrates
   ids: BRENDA BS424498
408. D-sorbitol 6-phosphate + NAD+ = D-glucose 6-phosphate + NADH + H+
   enzyme: mannitol-1-phosphate 5-dehydrogenase (EC 1.1.1.17)
   note: natural substrates
   ids: BRENDA BS257116
409. DELTA5-3beta-hydroxysteroid + NAD+ = DELTA4-3-oxosteroid + NADH + H+
   enzyme: 3beta-hydroxy-DELTA5-steroid dehydrogenase (EC 1.1.1.145)
   note: natural substrates, generic
   ids: BRENDA BS383123
410. (R)-3-hydroxybutanoate + NADH + H+ = acetoacetate + NAD+
   enzyme: 3-hydroxybutyrate dehydrogenase (EC 1.1.1.30)
   note: natural substrates
   ids: BRENDA BS394975
411. sn-glycerol 3-phosphate + NAD+ = D-glyceraldehyde 3-phosphate + NADH + H+
   enzyme: glycerol-3-phosphate 1-dehydrogenase (NADP+) (EC 1.1.1.177)
   note: natural substrates
   ids: BRENDA BS458691
412. (2S,4S)-5-hydroxyleucine + NAD+ + H2O = (4S)-5-oxo-L-leucine + NADH
   enzyme: long-chain-alcohol dehydrogenase (EC 1.1.1.192)
   note: natural substrates
   ids: BRENDA BS370737
413. 3-hydroxysteroid + NAD+ = 3-ketosteroid + NADH
   enzyme: 3alpha-hydroxysteroid 3-dehydrogenase (Si-specific) (EC 1.1.1.50)
   note: natural substrates, generic
   ids: BRENDA BS370105_WOP
414. 6-phosphono-D-gluconate + NAD+ = 6-phospho-2-dehydro-D-gluconate + NADH
   enzyme: phosphogluconate 2-dehydrogenase (EC 1.1.1.43)
   note: natural substrates
   ids: BRENDA BS370830_WOP
415. dehydroepiandrosterone + NADH + H+ = androsterone + NAD+
   enzyme: 3beta-hydroxy-DELTA5-steroid dehydrogenase (EC 1.1.1.145)
   note: natural substrates
   ids: BRENDA BS370927
416. 11beta-hydroxytestosterone + NAD+ = 11-oxotestosterone + NADH
   enzyme: 11beta-hydroxysteroid dehydrogenase (EC 1.1.1.146); 11beta-hydroxysteroid dehydrogenase (NAD+) (EC 1.1.1.B40)
   note: natural substrates
   ids: BRENDA BS383010
417. 2-hydroxybenzyl alcohol + NAD+ = 2-hydroxybenzaldehyde + NADH
   enzyme: aryl-alcohol dehydrogenase (EC 1.1.1.90)
   note: natural substrates
   ids: BRENDA BS257286
418. 12-hydroxydodecanoic acid + glutathione + NAD+ = S-(11-carboxy)undecanyl-glutathione + NADH + H+
   enzyme: S-(hydroxymethyl)glutathione dehydrogenase (EC 1.1.1.284)
   note: natural substrates
   ids: BRENDA BS371537
419. S-nitrosoglutathione + NADH = GSH + NAD+ + NO
   enzyme: S-(hydroxymethyl)glutathione dehydrogenase (EC 1.1.1.284)
   note: natural substrates
   ids: BRENDA BS371156
420. 1-(4-chlorophenyl)ethanone + NAD+ = 1-(4-chlorophenyl)ethanone + NADH + H+
   enzyme: alcohol dehydrogenase [NAD(P)+] (EC 1.1.1.71)
   note: natural substrates
   ids: BRENDA BS438051_WOP
421. (1'S)-averantin + NAD+ = norsolorinate + NADH + H+
   enzyme: norsolorinate ketoreductase (EC 1.1.1.B25)
   note: natural substrates
   ids: BRENDA BR50594_WOP
422. 5'-hydroxyaverantin + NAD+ = 5'-oxoaverantin + NADH + H+
   enzyme: 5'-hydroxyaverantin dehydrogenase (EC 1.1.1.352)
   note: natural substrates
   ids: BRENDA BS421819
423. 4-pregnen-3alpha,20beta-diol + NAD+ = (20beta)-20-hydroxypregn-4-en-3-one + NADH + H+
   enzyme: 3alpha-hydroxysteroid 3-dehydrogenase (Si-specific) (EC 1.1.1.50)
   note: natural substrates
   ids: BRENDA BS370806
424. 1-(4-fluorophenyl)ethanol + NAD+ = 1-(4-fluorophenyl)ethanol + NADH + H+
   enzyme: alcohol dehydrogenase [NAD(P)+] (EC 1.1.1.71)
   note: natural substrates
   ids: BRENDA BS438052_WOP
425. 1-(4-methylphenyl)ethanone + NAD+ = 1-(4-methylphenyl)ethanol + NADH + H+
   enzyme: alcohol dehydrogenase [NAD(P)+] (EC 1.1.1.71)
   note: natural substrates
   ids: BRENDA BS438053_WOP
426. D-sorbitol + NAD+ = L-sorbose + NADH + H+
   enzyme: D-arabinitol 4-dehydrogenase (EC 1.1.1.11); L-iditol 2-dehydrogenase (EC 1.1.1.14); ribitol 2-dehydrogenase (EC 1.1.1.56); D-xylulose reductase (EC 1.1.1.9)
   note: natural substrates
   ids: BRENDA BS188370
427. 11-cis-retinol-[cellular retinaldehyde binding protein] + NAD+ = 11-cis-retinal-[cellular retinaldehyde binding protein] + NADH + H+
   enzyme: 11-cis-retinol dehydrogenase (EC 1.1.1.315)
   note: natural substrates, protein
   ids: BRENDA BS415527
428. 6-deoxy-L-galactose + NAD+ = 6-deoxy-L-galactono-1,5-lactone + NADH
   enzyme: D-threo-aldose 1-dehydrogenase (EC 1.1.1.122)
   note: natural substrates
   ids: BRENDA BS289833
429. L-fucose + NAD+ = L-6-deoxyascorbate + NADH
   enzyme: D-arabinose 1-dehydrogenase (NAD+) (EC 1.1.1.116)
   note: natural substrates
   ids: BRENDA BS383221
430. 11-cis-retinol-[retinal-binding-protein] + NAD+ = 11-cis-retinal-[retinol-binding-protein] + NADH + H+
   enzyme: 11-cis-retinol dehydrogenase (EC 1.1.1.315)
   note: natural substrates
   ids: BRENDA BR49794
431. estrogenic estrone + NADH + H+ = 17beta-estradiol + NAD+
   enzyme: 3(or 17)beta-hydroxysteroid dehydrogenase (EC 1.1.1.51); 17beta-estradiol 17-dehydrogenase (EC 1.1.1.62)
   note: natural substrates
   ids: BRENDA BS458625_WOP
432. L-iditol + NAD+ = L-idose + NADH
   enzyme: mannitol dehydrogenase (EC 1.1.1.255)
   note: natural substrates
   ids: BRENDA BS187974
433. L-usnic acid + NADH = NAD+ + 2-acetyl-6-(3-acetyl-2,4,6-trihydroxy-5-methyl-phenyl)-3-hydroxy-6-methyl-cyclohexa-2,4-dienone
   enzyme: (S)-usnate reductase (EC 1.1.1.199)
   note: natural substrates
   ids: BRENDA BS257169
434. cortisol + NADH + H+ = 20beta-hydroxycortisol + NAD+
   enzyme: 20alpha-hydroxysteroid dehydrogenase (EC 1.1.1.149)
   note: natural substrates
   ids: BRENDA BS460169
435. androstenone + NADH = beta-androstenol + NAD+
   enzyme: 3beta-hydroxy-DELTA5-steroid dehydrogenase (EC 1.1.1.145)
   note: natural substrates
   ids: BRENDA BS383066
436. acetoacetyl-[acyl-carrier protein] + NADH = 3-hydroxybutanoyl-[acyl-carrier protein] + NAD+
   enzyme: 3-oxoacyl-[acyl-carrier-protein] reductase (NADH) (EC 1.1.1.212)
   note: natural substrates, protein
   ids: BRENDA BS187794
437. 15-hydroxyprostaglandin + NAD+ = 15-oxoprostaglandin + NADH + H+
   enzyme: 15-hydroxyprostaglandin dehydrogenase (NAD+) (EC 1.1.1.141)
   note: natural substrates
   ids: BRENDA BS369945
438. (R)[or (S)]-propane-1,2-diol + NAD+ = (R)[or (S)]-lactaldehyde + NADH + H+
   enzyme: 1,3-propanediol dehydrogenase (EC 1.1.1.202); lactaldehyde reductase (EC 1.1.1.77)
   note: natural substrates
   ids: BRENDA BR29337
439. i-ribitol + NAD+ = L-ribose + NADH
   enzyme: mannitol dehydrogenase (EC 1.1.1.255)
   note: natural substrates
   ids: BRENDA BS187977
440. (R)-3-quinuclidinol + NAD+ = 3-quinuclidinone + NADH + H+
   enzyme: 3-quinuclidinone reductase (NADH) (EC 1.1.1.B52)
   note: natural substrates
   ids: BRENDA BR51209
441. prostaglandin H2 + NADH + H+ = prostaglandin E2 + NAD+
   enzyme: prostaglandin-E2 9-reductase (EC 1.1.1.189)
   note: natural substrates
   ids: BRENDA BS371127_WOP
442. D-3-phenylpyruvate + NADH + H+ = D-3-phenyllactate + NAD+
   enzyme: D-lactate dehydrogenase (EC 1.1.1.28)
   note: natural substrates
   ids: BRENDA BS438298
443. DELTA5-androstenediol + NAD+ = testosterone + NADH + H+
   enzyme: 3beta-hydroxy-DELTA5-steroid dehydrogenase (EC 1.1.1.145)
   note: natural substrates
   ids: BRENDA BS438313
444. L-threonate + NAD+ = 3-dehydro-L-erythronate + NADH + H+
   enzyme: L-threonate 3-dehydrogenase (EC 1.1.1.129)
   note: natural substrates
   ids: BRENDA BR29195
445. a 3beta-hydroxysteroid-4alpa-carboxylate + NAD+ = a 3-oxosteroid + CO2 + NADH + H+
   enzyme: plant 3beta-hydroxysteroid-4alpha-carboxylate 3-dehydrogenase (decarboxylating) (EC 1.1.1.418)
   note: natural substrates, generic
   ids: BRENDA BS446082